Organism: Dehalococcoides mccartyi (strain ATCC BAA-2100 / JCM 16839 / KCTC 5957 / BAV1)

Sub-pathway: 1-deoxy-D-xylulose 5-phosphate from D-glyceraldehyde 3-phosphate and pyruvate
Step 1 of 1: 1-deoxy-D-xylulose-5-phosphate synthase, gene dxs (DehaBAV1_0675), UniProt A5FRB9, EC 2.2.1.7
  D-glyceraldehyde 3-phosphate + pyruvate + H(+) = 1-deoxy-D-xylulose 5-phosphate + CO2 [RHEA:12605]
  Cofactors: Mg(2+), thiamine diphosphate
  Function: Catalyzes the acyloin condensation reaction between C atoms 2 and 3 of pyruvate and glyceraldehyde 3-phosphate to yield 1-deoxy-D-xylulose-5-phosphate (DXP).
  Evidence for the pathway: by sequence model

Pathway: 1-deoxy-D-xylulose 5-phosphate biosynthesis (metabolic intermediate biosynthesis) in Dehalococcoides mccartyi (strain ATCC BAA-2100 / JCM 16839 / KCTC 5957 / BAV1).
